hsa-miR-548o-3p
Homo sapiens, miRTarBase

Content: experimentally tested microRNA to target interactions; genes are those of the organism named

Weak evidence from CLASH, PMID 23622248 (1):
- SMU1 (SMU1 DNA replication regulator and spliceosomal factor)

Weak evidence from HITS-CLIP, PMID 19536157 (6):
- CHERP (calcium homeostasis endoplasmic reticulum protein)
- COQ10B (coenzyme Q10B)
- ELMO1 (engulfment and cell motility 1)
- MUC21 (mucin 21, cell surface associated)
- SKA2 (spindle and kinetochore associated complex subunit 2)
- UNC80 (unc-80 subunit of NALCN channel complex)

Weak evidence from HITS-CLIP, PMID 23313552 (10):
ABCC1, ADAM17, AGMAT, CAMSAP1, CHST2, INSIG1, KRT80, NOA1, SNX3, STK38

Weak evidence from HITS-CLIP, PMID 23824327 (28):
- GJD2 (gap junction protein delta 2)
- ADCYAP1R1 (ADCYAP receptor type I)
- FLYWCH2 (FLYWCH family member 2)
- ATF7IP (activating transcription factor 7 interacting protein)
- SLC39A9 (solute carrier family 39 member 9)
- OR51G1 (olfactory receptor family 51 subfamily G member 1)
- PITPNB (phosphatidylinositol transfer protein beta)
- DFFA (DNA fragmentation factor subunit alpha)
- FBXO2 (F-box protein 2)
- MAGEF1 (MAGE family member F1)
- RESF1 (retroelement silencing factor 1)
- FAM151B (family with sequence similarity 151 member B)
- OLFML2A (olfactomedin like 2A)
- RNF115 (ring finger protein 115)
- ADCYAP1 (adenylate cyclase activating polypeptide 1)
- SH3PXD2A (SH3 and PX domains 2A)
- FNIP1 (folliculin interacting protein 1)
- SOX9 (SRY-box transcription factor 9)
- ATIC (5-aminoimidazole-4-carboxamide ribonucleotide formyltransferase/IMP cyclohydrolase)
- YY1 (YY1 transcription factor)
- ALKBH4 (alkB homolog 4, lysine demethylase)
- PLEKHG7 (pleckstrin homology and RhoGEF domain containing G7)
- CSTF1 (cleavage stimulation factor subunit 1)
- IFTAP (intraflagellar transport associated protein)
- SGSM1 (small G protein signaling modulator 1)
- CRLS1 (cardiolipin synthase 1)
- PTBP3 (polypyrimidine tract binding protein 3)
- TRAPPC8 (trafficking protein particle complex subunit 8)

Weak evidence from HITS-CLIP, PMID 24906430 (1):
- ZC3H12C (zinc finger CCCH-type containing 12C)

Weak evidence from HITS-CLIP, PMID 27418678 (2):
MTMR9, DCP1A

Weak evidence from PAR-CLIP, HITS-CLIP, PMID 21572407 (1):
- SPRY1 (sprouty RTK signaling antagonist 1)

Weak evidence from PAR-CLIP, PMID 20371350 (5):
TXNRD1, NPNT, FCHSD2, LSM14A, ZMAT3

Weak evidence from PAR-CLIP, PMID 21572407 (22):
ATP8B3, BUB1, CHMP2B, CLN8, EIF1AX, EML4, EPB41L4B, ESYT1, FJX1, GNPTAB, GPC4, MFF, OPHN1, PEG10, PLEKHA1, PPP6C, RDH11, SHISA9, SLC25A45, SOCS7, WEE1, ZNF772

Weak evidence from PAR-CLIP, PMID 22012620 (9):
- MOCOS (molybdenum cofactor sulfurase)
- SCN9A (sodium voltage-gated channel alpha subunit 9)
- ZNF585B (zinc finger protein 585B)
- TMEM119 (transmembrane protein 119)
- LINC02873 (long independently transcribed non-coding RNA 2873)
- ADSS2 (adenylosuccinate synthase 2)
- DDX6 (DEAD-box helicase 6)
- RLIM (ring finger protein, LIM domain interacting)
- MTPN (myotrophin)

Weak evidence from PAR-CLIP, PMID 22100165 (6):
CPOX, HNRNPA2B1, KCNH5, OTUD7A, TLX3, YIPF4

Weak evidence from PAR-CLIP, PMID 23446348 (6):
ARPP19, BIRC5, CLIC4, SCIN, YOD1, ZNF333

Weak evidence from PAR-CLIP, PMID 23592263 (5):
- YWHAZ (tyrosine 3-monooxygenase/tryptophan 5-monooxygenase activation protein zeta)
- DAB2 (DAB adaptor protein 2)
- MLLT10 (MLLT10 histone lysine methyltransferase DOT1L cofactor)
- TMC7 (transmembrane channel like 7)
- KLF10 (KLF transcription factor 10)

Weak evidence from PAR-CLIP, PMID 23708386 (1):
DMAC2L

Weak evidence from PAR-CLIP, PMID 26701625 (3):
- HMGA2 (high mobility group AT-hook 2)
- RTL8C (retrotransposon Gag like 8C)
- TUBB2A (tubulin beta 2A class IIa)

Weak evidence from PAR-CLIP, PMID 27292025 (12):
- AAGAB (alpha and gamma adaptin binding protein)
- ARL6IP1 (ARL6 interacting reticulophagy regulator 1)
- CDK2AP1 (cyclin dependent kinase 2 associated protein 1)
- EIF4EBP2 (eukaryotic translation initiation factor 4E binding protein 2)
- EXPH5 (exophilin 5)
- EXTL3 (exostosin like glycosyltransferase 3)
- FAM234B (family with sequence similarity 234 member B)
- HMGN2 (high mobility group nucleosomal binding domain 2)
- HNRNPC (heterogeneous nuclear ribonucleoprotein C)
- MAMLD1 (mastermind like domain containing 1)
- QPCTL (glutaminyl-peptide cyclotransferase like)
- RETSAT (retinol saturase)
